Pxt, Peroxinectin-like (Drosophila melanogaster)

Lipid-related gene in the LIPID MAPS Proteome Database (LMP008862). Gene ID 42131. UniProt Q9VEG6.

Synonyms: anon-WO0172774.128; CG7660; Dmel\CG7660; Dpxt; pxd; pxt
Map Location: 90C2-90C
Catalytic Activity: 2 phenolic donor + H(2)O(2) = 2 phenoxyl radical of the donor + 2 H(2)O.
Cofactor: Name=heme b; Xref=ChEBI:CHEBI:60344; Evidence= ; Note=Binds 1 heme b (iron(II)-protoporphyrin IX) group per heterodimer. ;
Disruption Phenotype: Females are sterile, and maturing follicles show defects in actin filament formation, nurse cell membrane stability and border cell migration.
Function: Required for ovarian follicle maturation. Involved in the formation of a rigid and insoluble egg chorion by catalyzing chorion protein cross-linking through dityrosine formation and phenol oxidase-catalyzed chorion melanization.
Similarity: Belongs to the peroxidase family. XPO subfamily.
Subcellular Location: Secreted . Note=In the chorion layer of the mature eggs.
Subunit: Heterodimer.
Tissue Specificity: Expressed at low levels in the germarium and early follicles. Expression becomes progressively stronger during vitellogenesis, and is highly expressed in germ cells and somatic cells. A subset of follicle cells, termed border cells (BC), exhibit a high level of expression.
GO function: heme binding (IEA); metal ion binding (IEA); peroxidase activity (ISS); prostaglandin-endoperoxide synthase activity (ISM)
GO process: chorion-containing eggshell formation (IMP); eggshell chorion assembly (ISS); hydrogen peroxide catabolic process (IEA); hydrogen peroxide metabolic process (ISS); ovarian follicle cell development (IMP); prostaglandin biosynthetic process (IMP)
GO component: extracellular space (IDA); microtubule associated complex (IDA)
Domains: Haem peroxidase, animal; Haem_peroxidase; Pxt